Transport, Inner Membrane in Escherichia coli O111:H- str. 11128 (part 1 of 3)
Subsystem of iECO111_1330, a genome-scale metabolic model of Escherichia coli O111:H- str. 11128. It holds 322 reactions and 232 genes.

reaction | equation | compartment | EC | gene rule | PMID
12DGR120tipp: 1,2 diacylglycerol transport via flipping (periplasm to cytoplasm, n-C12:0) | 1,2-Diacyl-sn-glycerol (didodecanoyl, n-C12:0) [periplasm] => 1,2-Diacyl-sn-glycerol (didodecanoyl, n-C12:0) [cytosol] | several | - | - | -
12DGR140tipp: 1,2 diacylglycerol transport via flipping (periplasm to cytoplasm, n-C14:0) | 1,2-Diacyl-sn-glycerol (ditetradecanoyl, n-C14:0) [periplasm] => 1,2-Diacyl-sn-glycerol (ditetradecanoyl, n-C14:0) [cytosol] | several | - | - | -
12DGR141tipp: 1,2 diacylglycerol transport via flipping (periplasm to cytoplasm, n-C14:1) | 1,2-Diacyl-sn-glycerol (ditetradec-7-enoyl, n-C14:1) [periplasm] => 1,2-Diacyl-sn-glycerol (ditetradec-7-enoyl, n-C14:1) [cytosol] | several | - | - | -
12DGR160tipp: 1,2 diacylglycerol transport via flipping (periplasm to cytoplasm, n-C16:0) | 1,2-Diacyl-sn-glycerol (dihexadecanoyl, n-C16:0) [periplasm] => 1,2-Diacyl-sn-glycerol (dihexadecanoyl, n-C16:0) [cytosol] | several | - | - | -
12DGR161tipp: 1,2 diacylglycerol transport via flipping (periplasm to cytoplasm, n-C16:1) | 1,2-Diacyl-sn-glycerol (dihexadec-9-enoyl, n-C16:1) [periplasm] => 1,2-Diacyl-sn-glycerol (dihexadec-9-enoyl, n-C16:1) [cytosol] | several | - | - | -
12DGR180tipp: 1,2 diacylglycerol transport via flipping (periplasm to cytoplasm, n-C18:0) | 1,2-Diacyl-sn-glycerol (dioctadecanoyl, n-C18:0) [periplasm] => 1,2-Diacyl-sn-glycerol (dioctadecanoyl, n-C18:0) [cytosol] | several | - | - | -
12DGR181tipp: 1,2 diacylglycerol transport via flipping (periplasm to cytoplasm, n-C18:1) | 1,2-Diacyl-sn-glycerol (dioctadec-11-enoyl, n-C18:1) [periplasm] => 1,2-Diacyl-sn-glycerol (dioctadec-11-enoyl, n-C18:1) [cytosol] | several | - | - | -
12PPDRtpp: (R)-Propane-1,2-diol facilitated transport (periplasm) | (R)-Propane-1,2-diol [periplasm] <=> (R)-Propane-1,2-diol [cytosol] | several | - | - | -
12PPDStpp: (S)-Propane-1,2-diol facilitated transport (periplasm) | (S)-Propane-1,2-diol [periplasm] <=> (S)-Propane-1,2-diol [cytosol] | several | - | - | -
23DAPPAt2pp: 2,3-diaminopropionate transport in via proton symport | 2,3-diaminopropionate [periplasm] + H+ [periplasm] => 2,3-diaminopropionate [cytosol] + H+ [cytosol] | several | - | - | -
2AGPA120tipp: 2-Acyl-sn-glycero-3-phosphatidate (n-C12:0) transporter via facilitated diffusion (periplasm) | 2-dodecanoyl-sn-glycerol 3-phosphate [periplasm] => 2-dodecanoyl-sn-glycerol 3-phosphate [cytosol] | several | - | ygeD [ECO111_3564] | -
2AGPA140tipp: 2-Acyl-sn-glycero-3-phosphatidate (n-C14:0) transporter via facilitated diffusion (periplasm) | 2-tetradecanoyl-sn-glycerol 3-phosphate [periplasm] => 2-tetradecanoyl-sn-glycerol 3-phosphate [cytosol] | several | - | ygeD [ECO111_3564] | -
2AGPA141tipp: 2-Acyl-sn-glycero-3-phosphatidate (n-C14:1) transporter via facilitated diffusion (periplasm) | 2-tetradec-7-enoyl-sn-glycerol 3-phosphate [periplasm] => 2-tetradec-7-enoyl-sn-glycerol 3-phosphate [cytosol] | several | - | ygeD [ECO111_3564] | -
2AGPA160tipp: 2-Acyl-sn-glycero-3-phosphatidate (n-C16:0) transporter via facilitated diffusion (periplasm) | 2-hexadecanoyl-sn-glycerol 3-phosphate [periplasm] => 2-hexadecanoyl-sn-glycerol 3-phosphate [cytosol] | several | - | ygeD [ECO111_3564] | -
2AGPA161tipp: 2-Acyl-sn-glycero-3-phosphatidate (n-C16:1) transporter via facilitated diffusion (periplasm) | 2-hexadec-9-enoyl-sn-glycerol 3-phosphate [periplasm] => 2-hexadec-9-enoyl-sn-glycerol 3-phosphate [cytosol] | several | - | ygeD [ECO111_3564] | -
2AGPA180tipp: 2-Acyl-sn-glycero-3-phosphatidate (n-C18:0) transporter via facilitated diffusion (periplasm) | 2-octadecanoyl-sn-glycerol 3-phosphate [periplasm] => 2-octadecanoyl-sn-glycerol 3-phosphate [cytosol] | several | - | ygeD [ECO111_3564] | -
2AGPA181tipp: 2-Acyl-sn-glycero-3-phosphatidate (n-C18:1) transporter via facilitated diffusion (periplasm) | 2-octadec-11-enoyl-sn-glycerol 3-phosphate [periplasm] => 2-octadec-11-enoyl-sn-glycerol 3-phosphate [cytosol] | several | - | ygeD [ECO111_3564] | -
2AGPE120tipp: 2-Acyl-sn-glycero-3-phosphoethanolamine (n-C12:0) transporter via facilitated diffusion (periplasm) | 2-Acyl-sn-glycero-3-phosphoethanolamine (n-C12:0) [periplasm] => 2-Acyl-sn-glycero-3-phosphoethanolamine (n-C12:0) [cytosol] | several | - | ygeD [ECO111_3564] | -
2AGPE140tipp: 2-Acyl-sn-glycero-3-phosphoethanolamine (n-C14:0) transporter via facilitated diffusion (periplasm) | 2-Acyl-sn-glycero-3-phosphoethanolamine (n-C14:0) [periplasm] => 2-Acyl-sn-glycero-3-phosphoethanolamine (n-C14:0) [cytosol] | several | - | ygeD [ECO111_3564] | -
2AGPE141tipp: 2-Acyl-sn-glycero-3-phosphoethanolamine (n-C14:1) transporter via facilitated diffusion (periplasm) | 2-Acyl-sn-glycero-3-phosphoethanolamine (n-C14:1) [periplasm] => 2-Acyl-sn-glycero-3-phosphoethanolamine (n-C14:1) [cytosol] | several | - | ygeD [ECO111_3564] | -
2AGPE160tipp: 2-Acyl-sn-glycero-3-phosphoethanolamine (n-C16:0) transporter via facilitated diffusion (periplasm) | 2-Acyl-sn-glycero-3-phosphoethanolamine (n-C16:0) [periplasm] => 2-Acyl-sn-glycero-3-phosphoethanolamine (n-C16:0) [cytosol] | several | - | ygeD [ECO111_3564] | -
2AGPE161tipp: 2-Acyl-sn-glycero-3-phosphoethanolamine (n-C16:1) transporter via facilitated diffusion (periplasm) | 2-Acyl-sn-glycero-3-phosphoethanolamine (n-C16:1) [periplasm] => 2-Acyl-sn-glycero-3-phosphoethanolamine (n-C16:1) [cytosol] | several | - | ygeD [ECO111_3564] | -
2AGPE180tipp: 2-Acyl-sn-glycero-3-phosphoethanolamine (n-C18:0) transporter via facilitated diffusion (periplasm) | 2-Acyl-sn-glycero-3-phosphoethanolamine (n-C18:0) [periplasm] => 2-Acyl-sn-glycero-3-phosphoethanolamine (n-C18:0) [cytosol] | several | - | ygeD [ECO111_3564] | -
2AGPE181tipp: 2-Acyl-sn-glycero-3-phosphoethanolamine (n-C18:1) transporter via facilitated diffusion (periplasm) | 2-Acyl-sn-glycero-3-phosphoethanolamine (n-C18:1) [periplasm] => 2-Acyl-sn-glycero-3-phosphoethanolamine (n-C18:1) [cytosol] | several | - | ygeD [ECO111_3564] | -
2AGPG120tipp: 2-Acyl-sn-glycero-3-phosphoglycerol (n-C12:0) transporter via facilitated diffusion (periplasm) | 2-Acyl-sn-glycero-3-phosphoglycerol (n-C12:0) [periplasm] => 2-Acyl-sn-glycero-3-phosphoglycerol (n-C12:0) [cytosol] | several | - | ygeD [ECO111_3564] | -
2AGPG140tipp: 2-Acyl-sn-glycero-3-phosphoglycerol (n-C14:0) transporter via facilitated diffusion (periplasm) | 2-Acyl-sn-glycero-3-phosphoglycerol (n-C14:0) [periplasm] => 2-Acyl-sn-glycero-3-phosphoglycerol (n-C14:0) [cytosol] | several | - | ygeD [ECO111_3564] | -
2AGPG141tipp: 2-Acyl-sn-glycero-3-phosphoglycerol (n-C14:1) transporter via facilitated diffusion (periplasm) | 2-Acyl-sn-glycero-3-phosphoglycerol (n-C14:1) [periplasm] => 2-Acyl-sn-glycero-3-phosphoglycerol (n-C14:1) [cytosol] | several | - | ygeD [ECO111_3564] | -
2AGPG160tipp: 2-Acyl-sn-glycero-3-phosphoglycerol (n-C16:0) transporter via facilitated diffusion (periplasm) | 2-Acyl-sn-glycero-3-phosphoglycerol (n-C16:0) [periplasm] => 2-Acyl-sn-glycero-3-phosphoglycerol (n-C16:0) [cytosol] | several | - | ygeD [ECO111_3564] | -
2AGPG161tipp: 2-Acyl-sn-glycero-3-phosphoglycerol (n-C16:1) transporter via facilitated diffusion (periplasm) | 2-Acyl-sn-glycero-3-phosphoglycerol (n-C16:1) [periplasm] => 2-Acyl-sn-glycero-3-phosphoglycerol (n-C16:1) [cytosol] | several | - | ygeD [ECO111_3564] | -
2AGPG180tipp: 2-Acyl-sn-glycero-3-phosphoglycerol (n-C18:0) transporter via facilitated diffusion (periplasm) | 2-Acyl-sn-glycero-3-phosphoglycerol (n-C18:0) [periplasm] => 2-Acyl-sn-glycero-3-phosphoglycerol (n-C18:0) [cytosol] | several | - | ygeD [ECO111_3564] | -
2AGPG181tipp: 2-Acyl-sn-glycero-3-phosphoglycerol (n-C18:1) transporter via facilitated diffusion (periplasm) | 2-Acyl-sn-glycero-3-phosphoglycerol (n-C18:1) [periplasm] => 2-Acyl-sn-glycero-3-phosphoglycerol (n-C18:1) [cytosol] | several | - | ygeD [ECO111_3564] | -
5MTRtpp: 5-Methylthio-D-ribose transport via proton symport (periplasm) | 5-Methylthio-D-ribose [cytosol] + H+ [cytosol] => 5-Methylthio-D-ribose [periplasm] + H+ [periplasm] | several | - | - | -
3HPPtpp: 3-hydroxypropionate transport via proton symport (periplasm) | 3-Hydroxypropanoate [cytosol] + H+ [cytosol] => 3-Hydroxypropanoate [periplasm] + H+ [periplasm] | several | - | - | -
ACALDtpp: Acetaldehyde reversible transport (periplasm) | Acetaldehyde [periplasm] <=> Acetaldehyde [cytosol] | several | - | none (spontaneous) | -
ACt4pp: Na+/Acetate symport (periplasm) | Acetate [periplasm] + Sodium [periplasm] => Acetate [cytosol] + Sodium [cytosol] | several | - | actP [ECO111_4943] | -
ACt2rpp: Acetate reversible transport via proton symport (periplasm) | Acetate [periplasm] + H+ [periplasm] <=> Acetate [cytosol] + H+ [cytosol] | several | - | - | -
ACGAptspp: N-Acetyl-D-glucosamine transport via PEP:Pyr PTS  (periplasm) | N-Acetyl-D-glucosamine [periplasm] + Phosphoenolpyruvate [cytosol] => N-Acetyl-D-glucosamine 6-phosphate [cytosol] + Pyruvate [cytosol] | several | - | (crr [ECO111_3147] and ptsG [ECO111_1378] and ptsH [ECO111_3145] and ptsI [ECO111_3146]) or (nagE [ECO111_0698] and ptsH [ECO111_3145] and ptsI [ECO111_3146]) | -
PYRt2rpp: Pyruvate reversible transport via proton symport (periplasm) | H+ [periplasm] + Pyruvate [periplasm] <=> H+ [cytosol] + Pyruvate [cytosol] | several | - | - | -
ADEt2rpp: Adenine transport via proton symport (reversible) (periplasm) | Adenine [periplasm] + H+ [periplasm] <=> Adenine [cytosol] + H+ [cytosol] | several | - | yicE [ECO111_4477] or yicO [ECO111_4487] | -
ADNt2pp_copy1: Adenosine transport in via proton symport (periplasm) | Adenosine [periplasm] + H+ [periplasm] => Adenosine [cytosol] + H+ [cytosol] | several | - | nupG [ECO111_3715] or nupC [ECO111_3129] | -
ADNt2pp_copy2: Adenosine transport in via proton symport (periplasm) | Adenosine [periplasm] + H+ [periplasm] <=> Adenosine [cytosol] + H+ [cytosol] | several | - | xapB [ECO111_3135] | -
ACMANAptspp: N-acetyl-D-mannosamine transport via PTS  (periplasm) | N-Acetyl-D-mannosamine [periplasm] + Phosphoenolpyruvate [cytosol] => N-Acetyl-D-mannosamine 6-phosphate [cytosol] + Pyruvate [cytosol] | several | - | manX [ECO111_2324] and manY [ECO111_2325] and manZ [ECO111_2326] and ptsH [ECO111_3145] and ptsI [ECO111_3146] | -
ACMUMptspp: N-acetylmuramate transport via PEP:Pyr PTS (periplasm) | N-Acetylmuramate [periplasm] + Phosphoenolpyruvate [cytosol] => N-acetylmuramate 6-phosphate [cytosol] + Pyruvate [cytosol] | several | - | crr [ECO111_3147] and murP [ECO111_3158] and ptsH [ECO111_3145] and ptsI [ECO111_3146] | -
ACNAMt2pp: N-acetylneuraminate proton symport (periplasm) | N-Acetylneuraminate [periplasm] + H+ [periplasm] => N-Acetylneuraminate [cytosol] + H+ [cytosol] | several | - | nanT [ECO111_4044] | -
ADOCBLabcpp: Adenosylcobalamin transport via ABC system (periplasm) | Adenosylcobalamin [periplasm] + ATP [cytosol] + H2O [cytosol] => Adenosylcobalamin [cytosol] + ADP [cytosol] + H+ [cytosol] + Phosphate [cytosol] | several | - | btuC [ECO111_2181] and btuD [ECO111_2179] and btuF [ECO111_0160] | -
ACSERtpp: O-Acetyl-L-serine export via facilitated transport | O-Acetyl-L-serine [cytosol] => O-Acetyl-L-serine [periplasm] | several | - | eamB or eamA [ECO111_1936] | -
ALAALAabcpp: D-alanyl-D-alanine (DalaDala) transport via ABC system (periplasm) | D-Alanyl-D-alanine [periplasm] + ATP [cytosol] + H2O [cytosol] => ADP [cytosol] + D-Alanyl-D-alanine [cytosol] + H+ [cytosol] + Phosphate [cytosol] | several | - | (ddpA [ECO111_1877] and ddpB [ECO111_1876] and ddpC [ECO111_1875] and ddpD [ECO111_1874] and ddpF [ECO111_1873]) or (dppA [ECO111_4360] and dppB [ECO111_4359] and dppC [ECO111_4358] and dppD [ECO111_4357] and dppF [ECO111_4356]) | -
AKGt2rpp: 2-oxoglutarate reversible transport via symport (periplasm) | 2-Oxoglutarate [periplasm] + H+ [periplasm] <=> 2-Oxoglutarate [cytosol] + H+ [cytosol] | several | - | kgtP [ECO111_3313] | -
ALAabcpp: L-alanine transport via ABC system (periplasm) | L-Alanine [periplasm] + ATP [cytosol] + H2O [cytosol] => ADP [cytosol] + L-Alanine [cytosol] + H+ [cytosol] + Phosphate [cytosol] | several | - | livF [ECO111_4262] and livG [ECO111_4263] and livH [ECO111_4265] and livJ [ECO111_4268] and livM [ECO111_4264] | -
ALAt2pp_copy2: L-alanine transport in via proton symport (periplasm) | L-Alanine [periplasm] + H+ [periplasm] <=> L-Alanine [cytosol] + H+ [cytosol] | several | - | - | -
ALAt2pp_copy1: L-alanine transport in via proton symport (periplasm) | L-Alanine [periplasm] + H+ [periplasm] => L-Alanine [cytosol] + H+ [cytosol] | several | - | cycA [ECO111_5093] | -
ALAt4pp: L-alanine transport in via sodium symport (periplasm) | L-Alanine [periplasm] + Sodium [periplasm] => L-Alanine [cytosol] + Sodium [cytosol] | several | - | yaaJ [ECO111_0007] | -
ALLTNt2rpp: Allantoin transport in via proton symport (periplasm) | Allantoin [periplasm] + H+ [periplasm] <=> Allantoin [cytosol] + H+ [cytosol] | several | - | ybbW [ECO111_0543] | -
ARBTNabcpp: Aerobactin transport via ABC system (periplasm) | Aerobactin [periplasm] + ATP [cytosol] + H2O [cytosol] => ADP [cytosol] + Aerobactin [cytosol] + H+ [cytosol] + Phosphate [cytosol] | several | - | fhuB [ECO111_0155] and fhuC [ECO111_0153] and fhuD [ECO111_0154] | -
ARBTptspp: Arbutin transport via PEP:Pyr PTS (periplasm) | Arbutin [periplasm] + Phosphoenolpyruvate [cytosol] => Arbutin 6-phosphate [cytosol] + Pyruvate [cytosol] | several | - | ascF [ECO111_3433] and ptsH [ECO111_3145] and ptsI [ECO111_3146] | -
ASNt2rpp: L-asparagine reversible transport via proton symport (periplasm) | L-Asparagine [periplasm] + H+ [periplasm] <=> L-Asparagine [cytosol] + H+ [cytosol] | several | - | ansP | -
ASO3t8pp: Arsenite efflux via ATP hydrolysis (periplasm) | Arsenite [cytosol] + ATP [cytosol] + H2O [cytosol] => ADP [cytosol] + Arsenite [periplasm] + H+ [cytosol] + Phosphate [cytosol] | several | 3.6.3.16 | arsB [ECO111_4311] | -
CBIuabcpp: Cobinamide transport via ABC system (uptake, periplasm) | ATP [cytosol] + Cobinamide [periplasm] + H2O [cytosol] => ADP [cytosol] + Cobinamide [cytosol] + H+ [cytosol] + Phosphate [cytosol] | several | 3.6.3.33 | btuC [ECO111_2181] and btuD [ECO111_2179] and btuF [ECO111_0160] | -
CBL1abcpp: Cob(1)alamin transport via ABC system (periplasm) | ATP [cytosol] + Cob(I)alamin [periplasm] + H2O [cytosol] => ADP [cytosol] + Cob(I)alamin [cytosol] + H+ [cytosol] + Phosphate [cytosol] | several | 3.6.3.33 | btuC [ECO111_2181] and btuD [ECO111_2179] and btuF [ECO111_0160] | -
ASCBptspp: L-ascorbate transport via PEP:Pyr PTS (periplasm) | L-Ascorbate [periplasm] + Phosphoenolpyruvate [cytosol] => L-ascorbate-6-phosphate [cytosol] + Pyruvate [cytosol] | several | - | ptsH [ECO111_3145] and ptsI [ECO111_3146] and ulaC [ECO111_5019] and ulaB [ECO111_5020] and ulaA [ECO111_5021] | -
ASNabcpp: L-asparagine transport via ABC system (periplasm) | L-Asparagine [periplasm] + ATP [cytosol] + H2O [cytosol] => ADP [cytosol] + L-Asparagine [cytosol] + H+ [cytosol] + Phosphate [cytosol] | several | - | - | -
CO2tpp: CO2 transporter via diffusion (periplasm) | CO2 [periplasm] <=> CO2 [cytosol] | several | - | none (spontaneous) | -
CGLYabcpp: L-Cysteinylglycine (Cys-Gly) transport via ABC system (periplasm) | ATP [cytosol] + Cys Gly [periplasm] + H2O [cytosol] => ADP [cytosol] + Cys Gly [cytosol] + H+ [cytosol] + Phosphate [cytosol] | several | - | dppA [ECO111_4360] and dppB [ECO111_4359] and dppC [ECO111_4358] and dppD [ECO111_4357] and dppF [ECO111_4356] | -
CHLabcpp: Choline transport via ABC system (periplasm) | ATP [cytosol] + Choline [periplasm] + H2O [cytosol] => ADP [cytosol] + Choline [cytosol] + H+ [cytosol] + Phosphate [cytosol] | several | - | yehW [ECO111_2846] and yehX [ECO111_2847] and yehY [ECO111_2848] and yehZ [ECO111_2849] | -
CHLt2pp: Choline transport via proton symport (periplasm) | Choline [periplasm] + H+ [periplasm] => Choline [cytosol] + H+ [cytosol] | several | - | betT [ECO111_0348] or yeaV [ECO111_2307] | -
CHTBSptspp: Chitobiose transport via PEP:Pyr PTS (periplasm) | N,N'-diacetylchitobiose [periplasm] + Phosphoenolpyruvate [cytosol] => Diacetylchitobiose-6-phosphate [cytosol] + Pyruvate [cytosol] | several | - | ptsI [ECO111_3146] | -
CPGNabcpp: Coprogen transport via ABC system (periplasm) | ATP [cytosol] + Coprogen [periplasm] + H2O [cytosol] => ADP [cytosol] + Coprogen [cytosol] + H+ [cytosol] + Phosphate [cytosol] | several | - | fhuB [ECO111_0155] and fhuC [ECO111_0153] and fhuD [ECO111_0154] | -
CRNabcpp: L-carnitine transport via ABC system (periplasm) | ATP [cytosol] + L-Carnitine [periplasm] + H2O [cytosol] => ADP [cytosol] + L-Carnitine [cytosol] + H+ [cytosol] + Phosphate [cytosol] | several | - | proV [ECO111_3401] and proW [ECO111_3402] and proX [ECO111_3403] | -
CRNt2rpp: L-carnitine outward transport (H+ antiport) | L-Carnitine [periplasm] + H+ [periplasm] <=> L-Carnitine [cytosol] + H+ [cytosol] | several | - | proP [ECO111_4981] | -
CTBTabcpp: Crotonobetaine transport via ABC system (periplasm) | ATP [cytosol] + Crotonobetaine [periplasm] + H2O [cytosol] => ADP [cytosol] + Crotonobetaine [cytosol] + H+ [cytosol] + Phosphate [cytosol] | several | - | proV [ECO111_3401] and proW [ECO111_3402] and proX [ECO111_3403] | -
CTBTt2rpp: Cronobetaine outward transport (H+ antiport) | Crotonobetaine [periplasm] + H+ [periplasm] <=> Crotonobetaine [cytosol] + H+ [cytosol] | several | - | proP [ECO111_4981] | -
CRNt7pp: Carnitine/butyrobetaine antiporter (periplasm) | L-Carnitine [periplasm] + Gamma-butyrobetaine [cytosol] => L-Carnitine [cytosol] + Gamma-butyrobetaine [periplasm] | several | - | caiT [ECO111_0041] | -
CSNt2pp: Cytosine transport in via proton symport (periplasm) | Cytosine [periplasm] + H+ [periplasm] => Cytosine [cytosol] + H+ [cytosol] | several | - | codB [ECO111_0373] | -
ASPabcpp: L-aspartate transport via ABC system (periplasm) | L-Aspartate [periplasm] + ATP [cytosol] + H2O [cytosol] => ADP [cytosol] + L-Aspartate [cytosol] + H+ [cytosol] + Phosphate [cytosol] | several | 3.6.3.21 | gltI [ECO111_0685] and gltJ [ECO111_0684] and gltK [ECO111_0683] and gltL [ECO111_0682] | -
ASPt2pp_copy2: L-aspartate transport in via proton symport (periplasm) | L-Aspartate [periplasm] + H+ [periplasm] <=> L-Aspartate [cytosol] + H+ [cytosol] | several | - | - | -
ASPt2_2pp: Aspartate transport via proton symport (2 H) (periplasm) | L-Aspartate [periplasm] + 2 H+ [periplasm] => L-Aspartate [cytosol] + 2 H+ [cytosol] | several | - | dctA [ECO111_4342] | -
DALAt2pp: D-alanine transport in via proton symport (periplasm) | D-Alanine [periplasm] + H+ [periplasm] => D-Alanine [cytosol] + H+ [cytosol] | several | - | cycA [ECO111_5093] | -
ASPt2_3pp: L-asparate transport via proton symport (3 H) (periplasm) | L-Aspartate [periplasm] + 3 H+ [periplasm] => L-Aspartate [cytosol] + 3 H+ [cytosol] | several | - | dcuA [ECO111_5075] or dcuB [ECO111_4993] | -
DAPabcpp: M-diaminopimelic acid ABC transport (periplasm) | Meso-2,6-Diaminoheptanedioate [periplasm] + ATP [cytosol] + H2O [cytosol] => Meso-2,6-Diaminoheptanedioate [cytosol] + ADP [cytosol] + H+ [cytosol] + Phosphate [cytosol] | several | - | - | -
CYNTt2pp: Cyanate transport via proton symport (periplasm) | Cyanate [periplasm] + H+ [periplasm] => Cyanate [cytosol] + H+ [cytosol] | several | - | cynX [ECO111_0378] | -
ASPt2pp_copy1: L-aspartate transport in via proton symport (periplasm) | L-Aspartate [periplasm] + H+ [periplasm] => L-Aspartate [cytosol] + H+ [cytosol] | several | - | gltP [ECO111_4953] | -
CYSDabcpp: D-cysteine uptake via ABC system (periplasm) | ATP [cytosol] + D-Cysteine [periplasm] + H2O [cytosol] => ADP [cytosol] + D-Cysteine [cytosol] + H+ [cytosol] + Phosphate [cytosol] | several | - | - | -
DCYTt2pp: Deoxycytidine transport in via proton symport (periplasm) | Deoxycytidine [periplasm] + H+ [periplasm] => Deoxycytidine [cytosol] + H+ [cytosol] | several | - | nupC [ECO111_3129] or nupG [ECO111_3715] | -
DDGLCNt2rpp: 2-dehydro-3-deoxy-D-gluconate transport via proton symport, reversible (periplasm) | 2-Dehydro-3-deoxy-D-gluconate [periplasm] + H+ [periplasm] <=> 2-Dehydro-3-deoxy-D-gluconate [cytosol] + H+ [cytosol] | several | - | kdgT [ECO111_4733] | -
CYTDt2pp_copy1: Cytidine transport in via proton symport (periplasm) | Cytidine [periplasm] + H+ [periplasm] => Cytidine [cytosol] + H+ [cytosol] | several | - | nupC [ECO111_3129] or nupG [ECO111_3715] | -
CYTDt2pp_copy2: Cytidine transport in via proton symport (periplasm) | Cytidine [periplasm] + H+ [periplasm] <=> Cytidine [cytosol] + H+ [cytosol] | several | - | xapB [ECO111_3135] | -
D_LACt2pp: D-lactate transport via proton symport (periplasm) | H+ [periplasm] + D-Lactate [periplasm] <=> H+ [cytosol] + D-Lactate [cytosol] | several | - | glcA [ECO111_3796] | -
DGSNt2pp: Deoxyguanosine transport in via proton symport (periplasm) | Deoxyguanosine [periplasm] + H+ [periplasm] => Deoxyguanosine [cytosol] + H+ [cytosol] | several | - | nupG [ECO111_3715] | -
DADNt2pp: Deoxyadenosine transport in via proton symport (periplasm) | Deoxyadenosine [periplasm] + H+ [periplasm] => Deoxyadenosine [cytosol] + H+ [cytosol] | several | - | nupG [ECO111_3715] or nupC [ECO111_3129] | -
DHAtpp: Dihydroxyacetone transport via facilitated diffusion (periplasm) | Dihydroxyacetone [periplasm] <=> Dihydroxyacetone [cytosol] | several | - | - | -
ETHAt2pp: Ethanolamine transport in via proton symport | Ethanolamine [periplasm] + H+ [periplasm] => Ethanolamine [cytosol] + H+ [cytosol] | several | - | - | -
DINSt2pp: Deoxyinosine transport in via proton symport (periplasm) | Deoxyinosine [periplasm] + H+ [periplasm] => Deoxyinosine [cytosol] + H+ [cytosol] | several | - | nupG [ECO111_3715] | -
DURIt2pp: Deoxyuridine transport in via proton symport (periplasm) | Deoxyuridine [periplasm] + H+ [periplasm] => Deoxyuridine [cytosol] + H+ [cytosol] | several | - | nupG [ECO111_3715] or nupC [ECO111_3129] | -
BALAt2pp: Beta-alanine transport in via proton symport (periplasm) | Beta-Alanine [periplasm] + H+ [periplasm] => Beta-Alanine [cytosol] + H+ [cytosol] | several | - | cycA [ECO111_5093] | -
DMSOtpp: Dimethyl sulfoxide transport via diffusion (periplasm) | Dimethyl sulfoxide [periplasm] <=> Dimethyl sulfoxide [cytosol] | several | - | none (spontaneous) | -
DSERt2pp: D-serine transport in via proton symport (periplasm) | H+ [periplasm] + D-Serine [periplasm] => H+ [cytosol] + D-Serine [cytosol] | several | - | cycA [ECO111_5093] | -
ETHSO3abcpp: Ethanesulfonate transport via ABC system (periplasm) | ATP [cytosol] + Ethanesulfonate [periplasm] + H2O [cytosol] => ADP [cytosol] + Ethanesulfonate [cytosol] + H+ [cytosol] + Phosphate [cytosol] | several | - | ssuA [ECO111_1004] and ssuB [ECO111_1001] and ssuC [ECO111_1002] | -
ETOHtrpp: Ethanol reversible transport via diffusion (periplasm) | Ethanol [periplasm] <=> Ethanol [cytosol] | several | - | none (spontaneous) | -
F6Pt6_2pp: Fructose-6-phosphate transport via phosphate antiport (periplasm) | D-Fructose 6-phosphate [periplasm] + 2 Phosphate [cytosol] => D-Fructose 6-phosphate [cytosol] + 2 Phosphate [periplasm] | several | - | uhpT [ECO111_4490] | -
BTNt2ipp: Biotin transport via proton symport (periplasm) | Biotin [periplasm] + H+ [periplasm] => Biotin [cytosol] + H+ [cytosol] | several | - | - | -
BUTSO3abcpp: Butanesulfonate transport via ABC system (periplasm) | ATP [cytosol] + Butanesulfonate [periplasm] + H2O [cytosol] => ADP [cytosol] + Butanesulfonate [cytosol] + H+ [cytosol] + Phosphate [cytosol] | several | - | ssuA [ECO111_1004] and ssuB [ECO111_1001] and ssuC [ECO111_1002] | -
FALDtpp: Formaldehyde transport via diffusion (periplasm) | Formaldehyde [periplasm] <=> Formaldehyde [cytosol] | several | - | none (spontaneous) | -
FEENTERtpp: Enterochelin transport (secretion) | Enterochelin [cytosol] + H+ [periplasm] => Enterochelin [periplasm] + H+ [cytosol] | several | - | entS [ECO111_0621] | -
FRULYSt2pp: Fructoselysine transport via proton symport (periplasm) | Fructoselysine [periplasm] + H+ [periplasm] => Fructoselysine [cytosol] + H+ [cytosol] | several | - | frlA [ECO111_4180] | -
FRUURt2rpp: D-fructuronate transport via proton symport, reversible (periplasm) | D-Fructuronate [periplasm] + H+ [periplasm] <=> D-Fructuronate [cytosol] + H+ [cytosol] | several | - | gntP [ECO111_5177] | -
G3PCabcpp: Sn-glycerol-3-phosphocholine transport via ABC system (periplasm) | ATP [cytosol] + Sn-Glycero-3-phosphocholine [periplasm] + H2O [cytosol] => ADP [cytosol] + Sn-Glycero-3-phosphocholine [cytosol] + H+ [cytosol] + Phosphate [cytosol] | several | - | ugpA [ECO111_4260] and ugpB [ECO111_4261] and ugpC [ECO111_4258] and ugpE [ECO111_4259] | -
FRUpts2pp: Fructose transport via PEP:Pyr PTS (f6p generating) (periplasm) | D-Fructose [periplasm] + Phosphoenolpyruvate [cytosol] => D-Fructose 6-phosphate [cytosol] + Pyruvate [cytosol] | several | - | manX [ECO111_2324] and manY [ECO111_2325] and manZ [ECO111_2326] and ptsH [ECO111_3145] and ptsI [ECO111_3146] | -
FRUptspp: D-fructose transport via PEP:Pyr PTS (periplasm) | D-Fructose [periplasm] + Phosphoenolpyruvate [cytosol] => D-Fructose 1-phosphate [cytosol] + Pyruvate [cytosol] | several | - | fruA [ECO111_2885] and fruB [ECO111_2887] and ptsH [ECO111_3145] and ptsI [ECO111_3146] | -
FUCtpp: L-fucose transport via proton symport (periplasm) | L-Fucose [periplasm] + H+ [periplasm] <=> L-Fucose [cytosol] + H+ [cytosol] | several | - | fucP [ECO111_3526] | -
G3PEabcpp: Sn-glycerol-3-phosphoethanolamine transport via ABC system (periplasm) | ATP [cytosol] + Sn-Glycero-3-phosphoethanolamine [periplasm] + H2O [cytosol] => ADP [cytosol] + Sn-Glycero-3-phosphoethanolamine [cytosol] + H+ [cytosol] + Phosphate [cytosol] | several | - | ugpA [ECO111_4260] and ugpB [ECO111_4261] and ugpC [ECO111_4258] and ugpE [ECO111_4259] | -